Pathway figure: The pathways of central metabolism
Paper: The Acetate Switch. Alan J. Wolfe. Microbiol Mol Biol Rev. 2005 Mar;69(1):12-50. PMC1082793, F3

Caption: The pathways of central metabolism. For glycolysis, only some of the intermediates and enzymes of glycolysis are noted. PEP, phosphoenolpyruvate; Pyr, pyruvate; PFK, phosphofructokinase; TPIA, triosephosphate isomerase; GAPDH, glyceraldehyde-3-phosphate dehydrogenase; PDHC, pyruvate dehydrogenase complex. For acetate metabolism: POXB, pyruvate oxidase; PTA-ACKA, phosphotransacetylase-acetate kinase pathway; ACS, AMP-forming acetyl-CoA synthetase. The dotted arrows denote the proposed PDHC bypass formed by POXB and AMP-ACS. For the TCA cycle: CS, citrate synthase; ACN, aconitase; IDH, isocitrate dehydrogenase; 2-KG, 2-ketoglutarate; KGDH, 2-ketoglutarate dehydrogenase; SCSC, succinyl-CoA synthetase complex; SDH, succinate dehydrogenase; FUMA, fumarase; MDH, malate dehydrogenase; OAA, oxaloacetate. FRD, fumarate reductase, expressed under anaerobic conditions, bypasses SDH. For the glyoxylate bypass: ICL, isocitrate lyase; MAS, malate synthase; IDHK/P, isocitrate dehydrogenase kinase/phosphatase. Underlines and dashed arrows denote enzymes and steps unique to the glyoxylate bypass. For gluconeogenesis: PPSA, PEP synthase; PCKA, pyruvate carboxykinase; MAEB and SFCA, malic enzymes. Boxes and double-lined arrows denote enzymes and steps unique to gluconeogenesis.
